Candidate Homo sapiens genes, from OCR of the figure and alias matching: PRKCG, GRM1, HSPG2, PLCE1, PLCZ1, PLCB1, PLCB2, PLCB3, PLCB4, PLCD1, PLCD3, PLCD4, PLCG1, PLCG2, GNAQ, RGS8, CASP3, ATXN1, LY6E, ATXN2, ATXN7

Caption: Model of the functional effect of RGS8 in SCA14. Left panel: mGluR1-PKCγ signaling pathway in the normal situation. mGluR1 activation via Gαq activates phosphoinositide phospholipase C (PLC) to produce inositol 1,4,5 trisphosphate (IP3) and diacylglycerol (DAG). IP3 binds to the IP3 receptor and calcium ions (Ca2+) are released from the endoplasmic reticulum (ER). The combination of DAG and Ca2+ activates PKCγ and induces the phosphorylation of downstream substrates. RGS8 is involved in the regulation of mGluR1 signaling. Right panel: In the SCA14 PKCγ(S361G) mutant with constitutively active kinase domain, the phosphorylation of PKC substrates is enhanced. PKCγ(S361G) can directly interact with mGluR1 (orange arrow) which may further promote mGluR1-PKCγ signaling. Increased expression of RGS8 may be a protective reaction for dysregulated mGluR1 signaling (red circle) and limits the mGluR1-PKCγ pathway activation in SCA14 PKCγ(S361G). Dysregulated RGS8 has been reported in several SCAs implicating dysregulation of the mGluR1 pathway within the pathogenesis of SCAs.
Paper: Modulation of Increased mGluR1 Signaling by RGS8 Protects Purkinje Cells From Dendritic Reduction and Could Be a Common Mechanism in Diverse Forms of Spinocerebellar Ataxia. Qin-Wei Wu, et al. Front Cell Dev Biol. 2020;8:569889. PMC7858651, F7
Pathway figure: The functional effect of RGS8 in SCA14
